Organism: Arabidopsis thaliana
Source: PlantGSEA

Genes (306):
ABCF2, ABCI9, ACS5, ACS8, ACS9, ADS1, ADS4, AGL105, AILP1, AIR12, ARGOS, ASN1, At17.1, AT1G02350, AT1G02610, AT1G02660, AT1G03610, AT1G04380, AT1G05330, AT1G06980, AT1G07690, AT1G10385, AT1G10588, AT1G11684, AT1G15015,
AT1G17990, AT1G18020, AT1G19320, AT1G20880, AT1G20990, AT1G26250, AT1G26773, AT1G27670, AT1G29090, AT1G29100, AT1G29420, AT1G29460, AT1G29490, AT1G48800, AT1G49570, AT1G51030, AT1G52190, AT1G52650, AT1G54870, AT1G58725, AT1G59030, AT1G61160, AT1G61430, AT1G62333, AT1G63950,
AT1G64360, AT1G66100, AT1G66360, AT1G67148, AT1G67900, AT1G68250, AT1G68905, AT1G69160, AT1G69570, AT1G70270, AT1G73120, AT1G73480, AT1G73550, AT1G75490, AT1G76610, AT1G76640, AT1G78720, AT2G01050, AT2G14115, AT2G17036, AT2G17880, AT2G18480, AT2G19610, AT2G19660, AT2G21200,
AT2G23400, AT2G23840, AT2G28780, AT2G29670, AT2G31035, AT2G32050, AT2G32150, AT2G34000, AT2G34350, AT2G37320, AT2G39855, AT2G44195, AT2G45610, AT2G46670, AT2G47550, AT2G47880, AT3G11000, AT3G12320, AT3G13980, AT3G19620, AT3G19680, AT3G20380, AT3G21330, AT3G29410, AT3G29635,
AT3G29970, AT3G42155, AT3G44870, AT3G45080, AT3G48390, AT3G48510, AT3G48790, AT3G48970, AT3G49160, AT3G50800, AT3G53830, AT3G54500, AT3G54510, AT3G55240, AT3G55900, AT3G62040, AT3G62570, AT4G00910, AT4G01390, AT4G02160, AT4G02170, AT4G09870, AT4G10150, AT4G11393, AT4G12980,
AT4G13790, AT4G16000, AT4G18650, AT4G21745, AT4G21926, AT4G22214, AT4G22960, AT4G23030, AT4G23380, AT4G29450, AT4G31830, AT4G33467, AT4G37860, AT5G01740, AT5G02540, AT5G04120, AT5G05965, AT5G06980, AT5G07610, AT5G09780, AT5G10040, AT5G10210, AT5G12050, AT5G16360, AT5G17960,
AT5G18030, AT5G19110, AT5G19880, AT5G19890, AT5G38200, AT5G39110, AT5G39150, AT5G39180, AT5G39520, AT5G39865, AT5G40382, AT5G42235, AT5G44260, AT5G44440, AT5G46940, AT5G46950, AT5G48490, AT5G52790, AT5G54585, AT5G59860, AT5G62280, AT5G62623, AT5G63250, AT5G64170, AT5G64190,
AT5G66260, AT5G67410, ATCTH, ATPMEPCRD, BBX16, BBX28, BFT, BNQ2, CBF2, CDF3, CEP1, CIPK17, CIPK20, CLE7, COL5, COR413IM1, CP1, CYP71A20, CYP96A5, CYP96A9, DOG1, DREB19, DRM1, DYL1, EM1,
EXPA8, FAMT, FAR1, FAR8, FHL, GA20OX1, GLP6, GLP9, GulLO4, HAT3, HB-2, HB4, HB52, HFR1, HIPP27, IAA14, IAA19, IAA29, IAA34, IAA6, ICME-LIKE2, J11, JRG21, LATE, LHB1B1,
LHB1B2, LHCA1, LHCA4, LHCB2.1, LHCB2.2, LHCB3, MEE8, MSRB8, MYB79, MYB99, MYBL2, NAC004, NAP, NCED3, NCED4, NRT1.5, NRT2:1, NSP3, OBP4, OFP15, OZF1, OZF2, P1R3, PAP3, PAR1,
PERK4, PGAZAT, PGL2, PHT4;1, PIF3, PIF4, PIL1, PIL5, PIL6, PKS2, PKS4, PMAT2, PORA, PRE1, PRE5, PRR7, PRR9, RD20, RGF6, RL5, RTFL18, RTFL21, SAUR15, SAUR19, SAUR20,
SAUR22, SAUR23, SAUR24, SAUR28, SAUR29, SEN1, SIS, SK10, SLAH1, SNRK2.5, SRO4, ST2A, ST2B, ST4B, STP1, SUS4, SVP, TAT3, TCH4, TCP12, THI2.2, TPS11, UGT76E1, WES1, WRI4,
XTH15, XTH25, YUC2, YUC8, YUC9, ZW2

Down-[pif1345] vs [Col-0II] (Table S2 PubmedID:20844019)

Gene list: RICHTER_PIF1345/COL-0II_DN
The phytohormone gibberellin (GA) regulates various developmental processes in plants such as germination, greening, elongation growth, and flowering time. DELLA proteins, which are degraded in response to GA, repress GA signaling by inhibitory interactions with PHYTOCHROME-INTERACTING FACTOR (PIF) family transcription factors. How GA signaling is controlled downstream from the DELLA and PIF regulators is, at present, unclear. Here, we characterize GNC (GatA, NITRatE-INDUCIBLE, CARBON-METABOLISM INVOLVED) and GNL/CGA1 (GNC-LIKE/CYTOKININ-RESPONSIVE GatA FACTOR1), two homologous GatA-type transcription factors from Arabidopsis thaliana that we initially identified as GA-regulated genes. Our genetic analyses of loss-of-function mutants and overexpression lines establish that GNC and GNL are functionally redundant regulators of germination, greening, elongation growth and flowering time. We further show by chromatin immunoprecipitation that both genes are potentially direct transcription targets of PIF transcription factors, and that their expression is up-regulated in pif mutant backgrounds. In line with a key role of GNC or GNL downstream from DELLA and PIF signaling, we find that their overexpression leads to gene expression changes that largely resemble those observed in a ga1 biosynthesis mutant or a pif quadruple mutant. These findings, together with the fact that gnc and gnl loss-of-function mutations suppress ga1 phenotypes, support the hypothesis that GNC and GNL are important repressors of GA signaling downstream from the DELLA and PIF regulators
Authors: Liming Lai and Xijin Ge
Collection: Literature
